Target: AMOTL2
Organism: Homo sapiens
Identifier: Q9Y2J4
Protein name: Angiomotin-like protein 2

Regulation collected from pathway and interaction resources:
- LATS2 (Serine/threonine-protein kinase LATS2) inhibits AMOTL2 [PhosphoSite, REACH, SIGNOR, iPTMnet; PMID 34404733, 24225952]
- DEPTOR+EEF1A1+MLST8+MTOR+PRR5+RICTOR complex inhibits AMOTL2 [SIGNOR; PMID 25998128]
- FGFR1 (Fibroblast growth factor receptor 1) activates AMOTL2 [PhosphoSite, SIGNOR, iPTMnet; PMID 21937427]
- MTOR (Serine/threonine-protein kinase mTOR) inhibits AMOTL2 [PhosphoSite, SIGNOR, iPTMnet; PMID 25998128]
- WWP1 (NEDD4-like E3 ubiquitin-protein ligase WWP1) activates AMOTL2 [REACH, SIGNOR; PMID 34404733]
- AR (Androgen receptor) regulates transcription of AMOTL2 [HTRIdb; PMID 20610535]
- Phosphorylation at Tyr107 by FGFR1 [PhosphoSite, SIGNOR; PMID 21937427]
- Phosphorylation at Ser159 by LATS2 [PhosphoSite, REACH, SIGNOR; PMID 34404733, 24225952]
- Ubiquitination at Lys347 by WWP1 [SIGNOR; PMID 34404733]
- Ubiquitination at Lys408 by WWP1 [SIGNOR; PMID 34404733]
- Phosphorylation at Ser759 by EEF1A1 [PhosphoSite, SIGNOR; PMID 25998128]; DEPTOR [PhosphoSite, SIGNOR; PMID 25998128]; RICTOR [PhosphoSite, SIGNOR; PMID 25998128]; PRR5 [PhosphoSite, SIGNOR; PMID 25998128]; MLST8 [PhosphoSite, SIGNOR; PMID 25998128]; MTOR [PhosphoSite, SIGNOR; PMID 25998128]
- Binding partners, no direction known: FXR2 [HPRD, SPIKE; PMID 16189514, 16713569]; GCC1 [HPRD, SPIKE; PMID 16189514, 16713569]; GNG11 [HPRD, SPIKE; PMID 16189514]; GSTM5 [HuRI, IntAct; PMID 31515488, 32296183]; KRT15 [HPRD, SPIKE; PMID 16189514]; KRT20 [HPRD, SPIKE; PMID 16189514]; MAD1L1 [HPRD, SPIKE; PMID 16189514, 16713569]; MAGOHB [HPRD, HuRI, IntAct; PMID 16189514, 32296183]; MPP1 [HPRD, SPIKE; PMID 16189514]; NDC80 [HPRD, IntAct, SPIKE; PMID 16189514, 29892012, 31515488]; NF2 [HINT, HuRI; PMID 21481793, 24255178, 33961781]; NFIL3 [HuRI, IntAct; PMID 21516116, 32296183]; PSMC3 [HINT, HuRI, IntAct; PMID 24255178, 32296183]; RAD51D [HINT, HuRI, IntAct; PMID 25910212, 21516116, 31515488, 32296183]; RNF20 [HuRI, IntAct; PMID 31515488, 32296183]; SH3RF2 [HuRI, IntAct; PMID 31515488, 32296183]

Intercellular roles and location: intracellular, tight junction